His-Asp-Ala-Pro-Ile-Gly-Tyr-Asp
organism not stated, Comparative Toxicogenomics Database, MeSH C477271

His-Asp-Ala-Pro-Ile-Gly-Tyr-Asp results in increased activity of protein:
- PRKCE (PMID 20457222)

Interactions in context:
- His-Asp-Ala-Pro-Ile-Gly-Tyr-Asp binds to and results in increased activity of PRKCE protein (PMID 15621379)
